Caption: Main metabolic pathway (classical) for Trp in cancer cells and new route proposed in this project. Trp is mostly metabolized by the kynurenine pathway (KP), originating quinolinic acid and kynurenic acid as the main metabolites (a). Trp is also the main precursor of serotonin (5-HT) (b). In this study, we propose the existence of a new alternative route (c) of Trp metabolism leading to the production of IAN.
Paper: Carbidopa Alters Tryptophan Metabolism in Breast Cancer and Melanoma Cells Leading to the Formation of Indole-3-Acetonitrile, a Pro-Proliferative Metabolite. Diana Duarte, et al. Biomolecules. 2019 Sep;9(9):409. PMC6770008, F8
Pathway figure: Main metabolic pathway (classical) for Trp in cancer cells and new route proposed in this project
